Gautam2020-Metabolic network of Thermotoga sp. Strain RQ7 (BioModels BIOMD0000001092): Aflatoxin biosynthesis
Organism: Thermotoga sp. RQ7
1 reaction and 2 genes.
The model assigns no subsystems; reactions are grouped by the KEGG pathway of their KEGG reaction, so a group may be only a fragment of its pathway.

1. Acetyl-CoA carboxylase (ACCOAC), EC 6.4.1.2
   Acetyl_CoA + ATP + Bicarbonate → ADP + H + Malonyl-CoA + Phosphate  (cytosol)
   Genes: TRQ7_RS01065 and TRQ7_RS01075

Genes: TRQ7_RS01065, TRQ7_RS01075